SynGO synapse annotation of Dock10
GO-CAM causal activity model. Organism: Mus musculus.
Rationale: Fig.4: "DOCK10 is expressed in the hippocampus and localized in dendritic spines in hippocampal neurons" - "This showed that DOCK10 was present in the synaptosomal fraction, where it fractionated together with the postsynaptic density protein PSD-95 (Figure 4B), indicating a synaptic localization for DOCK10." - "Figure 4D shows that DOCK10 was localized in the dendritic shaft and most strikingly in the dendritic spines in hippocampal neurons, which is compatible with a function of DOCK10 in dendritic spine morphogenesis. In addition, DOCK10 immunostaining in the spines localized adjacent to the presynaptic protein Bassoon (Figure 4E).". Experimental description: - "Male and female Pcp2-GFP or wild-type C57BL/6 mice (Jackson Laboratories, Bar Harbor, ME) and Swiss mice (Janvier Labs, St. Berthevin, France) used for organotypic cultures and for primary cultures of hippocampal neurons were housed at the animal house facility of the Institut de Génétique Moléculaire de Montpellier (Montpellier, France) or of the Integrati..."
Gene products: Dock10

Annotated activities:
1. activity of Dock10 [PMID 25851601]
   occurs in: postsynapse (part of glutamatergic synapse (part of hippocampal formation)) [PMID 25851601]